MNXR186891: aspartate carbamoyltransferase

Reaction: L-aspartate + carbamoyl phosphate = phosphate
Not balanced or not checked.
Compounds:
- L-aspartate (MNXM1364497; chebi:29991), C4H6NO4, charge -1, SMILES [NH3+][C@@H](CC(=O)[O-])C(=O)[O-]
- carbamoyl phosphate (MNXM138; chebi:58228), CH2NO5P, charge -2, SMILES [H]N([H])C(=O)OP(=O)([O-])[O-]
- phosphate (MNXM9; chebi:43474), HO4P, charge -2, SMILES [H]OP(=O)([O-])[O-]
EC numbers: 2.1.3.2 (aspartate carbamoyltransferase)

The same reaction in each source database:
- ModelSEED rxn46468: L-Aspartate + Carbamoylphosphate = Phosphate + H+
